# MAPK6
Organism: Homo sapiens

Complexes listed under this subunit:
- MAPK6 x4 [PDB; PDB:6yll, PDB:6ylc, PDB:7aqb, PDB:6yky]
- E6AP-HERC2-MAPK6-NEURL4 complex: HERC2, UBE3A, MAPK6, NEURL4 [CORUM; PMID 22645313]